MNXR201625: reaction in the MetaNetX namespace

Reaction: PMF [side 1] + L-tyrosylglycine [side 1] = PMF [side 2] + L-tyrosylglycine [side 2]
Mass and charge balanced. Transport between compartments.

The same reaction in each source database:
- Rhea 71711: L-tyrosylglycine(out) + H(+)(out) = L-tyrosylglycine(in) + H(+)(in)
